A KEGG ortholog group

## Reactions catalysed
2,3-Dihydroxybenzoate <=> Catechol + CO2 (R00821)

## Pathways
Benzoate degradation (map00362)
Aminobenzoate degradation (map00627)
Microbial metabolism in diverse environments (map01120)

## Functional classification
Enzymes > 4. Lyases > 4.1  Carbon-carbon lyases > 4.1.1  Carboxy-lyases > 4.1.1.46  o-pyrocatechuate decarboxylase

Name of this ortholog: 2,3-dihydroxybenzoate decarboxylase
KEGG ortholog K14333
Symbol: DHBD
EC: 4.1.1.46

## Cross-references
COG: COG2159
GO: 0050150

## References
Santha R et al. Identification of the active-site peptide of 2,3-dihydroxybenzoic acid decarboxylase from Aspergillus oryzae. Biochim Biophys Acta 1293:191-200 (1996) PMID:8620029
